# AT2G18420, gibberellin-regulated GASA/GAST/Snakin family protein (Arabidopsis thaliana)

Lipid-related gene in the LIPID MAPS Proteome Database (LMP010385). Gene ID 816357. UniProt F4IQJ4.

Synonyms: T30D6.7; T30D6_7
Alternate names: gibberellin-regulated GASA/GAST/Snakin family protein
Summary: Encodes a Gibberellin-regulated GASA/GAST/Snakin family protein